SCARNA21 (Homo sapiens): relations recorded in Comparative Toxicogenomics Database

SCARNA21 is affected by cisplatin [PMID 27392435]; doxorubicin [PMID 29803840].